Relationship between glutathione and NADPH
Rattus norvegicus pathway, WikiPathways WP2562
Classified as: glutathione conjugation pathway

Steps of the pathway (the order is not curated; it follows the arrows of the diagram):
1. D-Glucose -> Gck
2. Gck -> Glucose 6 phosphate
3. Glucose 6 phosphate -> Gpi
4. Glucose 6 phosphate -> G6pd
5. Glucose 6 phosphate -> (Pgm2, Pgm1)
6. Gpi -> Fructose 6 phosphate
7. Fructose 6 phosphate -> Pfkl
8. Pfkl -> Fructose 1,6 bisphosphate
9. Fructose 1,6 bisphosphate -> Aldoa
10. Aldoa -> Glyceraldehyde 3 phosphate
11. Glyceraldehyde 3 phosphate -> Gapdh
12. Gapdh -> Glyceric1,3 biphosphate
13. Glyceric1,3 biphosphate -> (Pgk2, Pgk1)
14. (Pgk2, Pgk1) -> Glycerol 3 phosphate
15. Glycerol 3 phosphate -> Pgam2
16. Pgam2 -> 2Phosphoglyceric
17. 2Phosphoglyceric -> Eno1
18. Eno1 -> Phospho Enolpyruvate
19. Phospho Enolpyruvate -> (Pkm2, Pklr)
20. (Pkm2, Pklr) -> Pyruvate
21. G6pd -> NADPH
22. G6pd -> 6-Phosphonoglucono D-lactone
23. 6-Phosphonoglucono D-lactone -> Pgls
24. Pgls -> 6-Phosphogluconic
25. 6-Phosphogluconic -> Pgd
26. Pgd -> D-Ribulose 5-phosphate
27. D-Ribulose 5-phosphate -> Rpia
28. D-Ribulose 5-phosphate -> Rpe
29. Rpia -> D-Ribose 5-phosphate
30. D-Ribose 5-phosphate -> Tkt
31. D-Ribose 5-phosphate -> Ribonucleotide (dashed line)
32. Tkt -> (Sedoheptulose, D-Glyceraldehyde 3-phosphate)
33. (Sedoheptulose, D-Glyceraldehyde 3-phosphate) -> Taldo1
34. Taldo1 -> Fructose 6 phosphate
35. Taldo1 -> L-Erythrulose
36. Ribonucleotide -> Rrm2
37. Rrm2 -> Deoxyribonucleotide
38. Rpe -> D-xylulose 5-phosphate
39. D-xylulose 5-phosphate -> Tkt
40. (Pgm2, Pgm1) -> Glucose 1-phosphate
41. Glucose 1-phosphate -> Ugp2
42. Ugp2 -> Uridine diphosphate glucose
43. Uridine diphosphate glucose -> Ugdh
44. Ugdh -> Uridine diphosphate glucuronic acid
45. Uridine diphosphate glucuronic acid -> Ugt8
46. Ugt8 -> Uridine 5-diphosphate
47. Ugt8 -> X-glucoronide
48. X -> Ugt8
49. Uridine 3-phosphate -> Ugp2
50. NADPH -> Nnt
51. Nnt -> NADH
52. NADH -> Ugdh
53. Tf:Fe³⁺ complex binds (Tfr2, Tfrc)
54. (Tfr2, Tfrc) binds Fe³⁺:Ftl (Ftl1):Fth1 complex
55. Fe³⁺:Ftl (Ftl1):Fth1 complex binds Slc40a1
56. Slc40a1 binds Tf:Fe³⁺ complex
57. Tf:Fe³⁺ complex -> Fe²⁺
58. Tf:Fe³⁺ complex -> H₂O₂
59. Tf:Fe³⁺ complex -> Radical Cysteinylglycine
60. Fe²⁺ -> H₂O₂
61. H₂O₂ -> OH*
62. OH* -> 4-Hydroxynonenal (also taking part, side not shown in the drawing: Radical Cysteinylglycine)
63. 4-Hydroxynonenal -> Bax
64. 4-Hydroxynonenal acts on Fas
65. Bax -> Cdkn1a
66. Cdkn1a -> Casp3
67. Casp3 -| Gsn
68. Casp3 modifies Dffa
69. Dffa -| Dffb
70. Fas -> Mapk8
71. Mapk8 -> Casp3
72. Mapkapk2 modifies Alox5
73. Alox5 -> Lipoxin A4
74. Alox5 -> 5-HPETE
75. Lipoxin A4 -> Ptgr1
76. Ptgr1 -> LTB4dh
77. Ptgr1 -> 13,14-Dihydro-15- oxo-lipoxin A4
78. 5-HPETE -> LtA4
79. LtA4 -> LTB4
80. LtA4 -> Ltc4s
81. LTB4 -> Ptgr1
82. Ltc4s -> LtC4
83. LtC4 -> Abcc1
84. Abcc1 -> LtC4
85. LtC4 -> Ggt1
86. Ggt1 -> LtD4
87. LtD4 -> Dpep2
88. Dpep2 -> LtE4
89. Glutathione -> Ggt1
90. Ggt1 -> Cysteinylglycine
91. Cysteinylglycine -> Tf:Fe³⁺ complex
92. Arachidonic acid -> Alox5
93. NADPH is required for Txnrd1
94. Txnrd1 modifies Txn1
95. Txn1 modifies Rrm2
96. Txn1 -| Map3k5
97. Map3k5 -> Mapk8
98. Mdm2 -| Tp53
99. Tp53 -> Bax
100. NADPH is required for Ptgr1
101. Glycine -> Gss
102. Gss -> Glutathione
103. Glutathione -> Gpx4
104. Glutathione -> Gstp1
105. Glutathione binds (GSSG, Glutathione)
106. Gpx4 -> GSSG
107. GSSG -> Gsr
108. GSSG binds (GSSG, Glutathione)
109. Gsr -> Glutathione
110. (GSSG, Glutathione) -> Ggt1
111. Ggt1 -> L-Glutamic acid
112. L-Glutamic acid -> Gclm:Gclc complex
113. Gclm:Gclc complex -> Gamma Glutamylcysteine
114. Gamma Glutamylcysteine -> Gss
115. Cysteinylglycine -> Anpep
116. Anpep -> L-Cysteine
117. Anpep -> Glycine
118. L-Cysteine -> Gclm:Gclc complex
119. Gstp1 -> GSSG
120. Nqo1 -> Tp53
121. Nqo1 -| 4-Hydroxynonenal
122. Glutathione is required for Ltc4s
123. (Gsta4, Gstp1) -| 4-Hydroxynonenal

Also drawn, without a connecting line: Glycine; Gamma Glutamyl

Gene products (60): Gclm, G6pd, Ggt1, Gpi, Alox5, Fas, Ugt8, Ptgr1, Pkm, Ugp2, Pgm2, Nnt, Dffa, Ftl1, Gsta4, Txnrd1, Rpe, Mapk8, Bax, Cdkn1a, Pklr, Casp3, Gapdh, Pgd, Ugdh, Rrm2, Tfr2, Gsr, Anpep, Dpep2, Fth1, Gstp1, Eno1, Pgk2, Aldoa, Rpia, Pgls, Ltc4s, Mapkapk2, Tp53, Pgk1, Nqo1, Tfrc, Slc40a1, Pgam2, Pgm1, Taldo1, Abcc1, Gpx4, Gck, Tkt, Gss, Tf, Txn1, Pfkl, Mdm2, Dffb, Gclc, Map3k5, Gsn

Small molecules: Glyceric1,3 biphosphate, Fe³⁺, Glycine, X, H₂O₂, D-xylulose 5-phosphate, Gamma Glutamyl, X-glucoronide, 4-Hydroxynonenal, Arachidonic acid, D-Ribulose 5-phosphate, Sedoheptulose, Pyruvate, LTB4, NADPH, 2Phosphoglyceric, L-Erythrulose, Glutathione, GSSG, Glucose 1-phosphate, Glycerol 3 phosphate, LtD4, L-Cysteine, Deoxyribonucleotide, Uridine diphosphate glucuronic acid, D-Ribose 5-phosphate, Cysteinylglycine, Fe²⁺, Lipoxin A4, Uridine diphosphate glucose, LtA4, 6-Phosphonoglucono D-lactone, Glyceraldehyde 3 phosphate, Fructose 1,6 bisphosphate, 5-HPETE, LtC4, Radical Cysteinylglycine, Uridine 3-phosphate, OH*, 6-Phosphogluconic, Uridine 5-diphosphate, LTB4dh, L-Glutamic acid, Gamma Glutamylcysteine, D-Glucose, 13,14-Dihydro-15- oxo-lipoxin A4, Phospho Enolpyruvate, Ribonucleotide, Fructose 6 phosphate, Glucose 6 phosphate, D-Glyceraldehyde 3-phosphate, LtE4, NADH